azoxystrobin
Chironomus dilutus, Comparative Toxicogenomics Database, MeSH C087670

Azoxystrobin results in increased expression of mRNA:
- ACACA, ACOX1, ATP2A1, ATR, CASP7, CHEK1, EGFR, GADD45, GNAI3, GSK3B, MAP3K5, PCK1, PTPA, RPS6KA1, TRAF4 (PMID 32339800)

Azoxystrobin results in decreased expression of mRNA:
- ADCY1, COX11, CYTB, FAK, GNAS, INSR, MAP2K1, RAC1 (PMID 32339800)

Azoxystrobin results in increased activity of protein:
- CAT (PMID 32339800)

Effects on cell and tissue processes:
- azoxystrobin affects ATP metabolic process, in Mitochondria (PMID 32339800)
- [azoxystrobin affects ATP metabolic process] which results in decreased abundance of Adenosine Triphosphate, in Mitochondria (PMID 32339800)
- azoxystrobin affects cellular calcium ion homeostasis, in Intracellular Space (PMID 32339800)
- azoxystrobin affects developmental process, in Abdomen (PMID 32339800)
- azoxystrobin affects hydrogen peroxide metabolic process (PMID 32339800)
- [azoxystrobin affects hydrogen peroxide metabolic process] which results in increased abundance of Hydrogen Peroxide (PMID 32339800)
- azoxystrobin affects lipid catabolic process (PMID 32339800)
- [azoxystrobin affects lipid catabolic process] which results in increased abundance of Malondialdehyde (PMID 32339800)
- azoxystrobin affects mitochondrion organization, in Abdomen (PMID 32339800)
- azoxystrobin results in increased superoxide dismutase activity (PMID 32339800)
- azoxystrobin results in decreased ubiquinol-cytochrome-c reductase activity, in Mitochondria (PMID 32339800)
